Relations of Homo sapiens CSRNP1 in Comparative Toxicogenomics Database, through Pathway Commons
Gene-to-gene relations here were derived automatically, often by joining two papers through a shared chemical. They need not mean that one gene acts on the other.

CSRNP1 has its expression controlled by NOG [PMID 27188386]; TGFB1 [PMID 30165855].
CSRNP1 is affected by (-)-epigallocatechin 3-gallate [PMID 22079256]; 17beta-estradiol [PMID 19167446, 30165855]; CGP 52608 [PMID 28238834]; Copper [PMID 20971185, 24690739]; Delta(9)-tetrahydrocannabinol [PMID 29691375]; Enterolactone [PMID 19167446]; Lactic Acid [PMID 30851411]; Licochalcone B [PMID 33647349]; N(alpha)-methyl-L-tryptophan [PMID 31054353]; T-2 toxin [PMID 34581912]; Zinc deficiency [PMID 18593933]; acetaldehyde [PMID 23416264]; acrolein [PMID 32699268, 32845096]; acrylamide [PMID 30807115, 32763439]; afimoxifene [PMID 21233418]; all-trans-retinoic acid [PMID 33167477]; alpha-pinene [PMID 32699268]; antimycin A [PMID 33512557]; aristolochic acid A [PMID 33212167]; atrazine [PMID 22378314]; benzo[a]pyrene [PMID 20064835, 21569818, 27901495, 32234424]; benzo[a]pyrene diol epoxide I [PMID 19150397]; bisphenol A [PMID 25594700, 29275510]; butanal [PMID 26079696]; calcitriol [PMID 21592394].
CSRNP1 is affected by cisplatin [PMID 27392435, 27594783]; cobalt dichloride [PMID 19320972]; copper(II) sulfate [PMID 19549813]; coumestrol [PMID 19167446]; crocidolite asbestos [PMID 18687144, 25757056]; cyclosporin A [PMID 20106945, 25562108]; cytarabine [PMID 21198554]; deguelin [PMID 33512557]; dieldrin [PMID 31068361]; disulfiram [PMID 24690739]; dorsomorphin [PMID 27188386]; doxorubicin [PMID 29803840]; estrogen [PMID 21233418]; formaldehyde [PMID 23649840]; iron dichloride [PMID 35984750]; leflunomide [PMID 24136188, 28988120]; methylisothiazolinone [PMID 31629900]; niclosamide [PMID 28284560]; ozone [PMID 32699268, 32845096, 35430440]; paracetamol [PMID 21420995, 29067470, 33387578]; paraquat [PMID 35182771]; pentanal [PMID 26079696]; phenylmercury acetate [PMID 27188386]; potassium chromate [PMID 22079256]; propionic acid [PMID 31526819].
CSRNP1 is affected by silicon dioxide [PMID 23806026]; sodium dodecyl sulfate [PMID 31734321]; sunitinib [PMID 31533062]; testosterone [PMID 21592394]; thapsigargin [PMID 29453283]; torcetrapib [PMID 23228038]; triclosan [PMID 30510588]; urethane [PMID 28818685]; valproic acid [PMID 28001369, 29154799]; volatile organic compound [PMID 32699268].
CSRNP1 is in a complex with RORA.